Candidate Homo sapiens genes, from OCR of the figure and alias matching: ATR, ATM, AMH, MTOR
Candidate Mus musculus genes, from OCR of the figure and alias matching: Atr, Atm, Amh, Mtor

Caption: Concomitant firing of both the follicular activation pathway and DDR. Chemotherapy triggers both the follicular activation pathway and DDR. A hallmark of the follicular activation cascade is FOXO3 phosphorylation. Akt-mediated phosphorylation promotes the export of FOXO3 to the cytoplasm. DDR is induced by DNAPK/ATR/ATM (c-Abl tyrosine kinase is also involved in their activation), which in turn can activate the CHK2-p53 signaling cascade, promoting the transcription of PUMA and NOXA genes.
Paper: DNA Damage Stress Response and Follicle Activation: Signaling Routes of Mammalian Ovarian Reserve. Stefania Gonfloni, et al. Int J Mol Sci. 2022 Nov;23(22):14379. PMC9693393, F2
Pathway figure: DNA Damage Stress Response and Follicle Activation: Signaling Routes of Mammalian Ovarian Reserve
